A KEGG BRITE hierarchy

[Interleukin receptor families]
IL2 receptor family
  K05068 IL2RA, CD25; interleukin 2 receptor alpha
  K05069 IL2RB, CD122; interleukin 2 receptor beta
  K05070 IL2RG, CD132; interleukin 2 receptor gamma
  K05071 IL4R, CD124; interleukin 4 receptor
  K05072 IL7R, CD127; interleukin 7 receptor
  K05073 IL9R, CD129; interleukin 9 receptor
  K05074 IL15RA, CD215; interleukin 15 receptor alpha
  K05075 IL21R, CD360; interleukin 21 receptor
  K05078 TSLPR; thymic stromal-derived lymphopoietin receptor
IL3 receptor family
  K04737 IL3RA, CD123; interleukin 3 receptor alpha
  K05067 IL5RA, CD125; interleukin 5 receptor alpha
  K05076 IL13RA1, CD213A1; interleukin 13 receptor alpha-1
  K05077 IL13RA2, CD213A2; interleukin 13 receptor alpha-2
  K05066 CSF2RA, GMCSFR, CD116; granulocyte-macrophage colony-stimulating factor receptor alpha
  K04738 CSF2RB, IL3RB, CD131; cytokine receptor common subunit beta
IL6/12 receptor family
  K05055 IL6R, CD126; interleukin 6 receptor
  K05060 IL6ST, GP130, CD130; interleukin 6 signal transducer
  K05056 IL11RA; interleukin 11 receptor alpha
  K05063 IL12RB1, CD212; interleukin 12 receptor beta-1
  K05064 IL12RB2; interleukin 12 receptor beta-2
  K05065 IL23R; interleukin 23 receptor
  K19598 IL27RA; interleukin 27 receptor alpha
  K22630 IL31RA; interleukin 31 receptor subunit alpha
  K05057 OSMR; oncostatin M receptor
  K05059 CNTFR; ciliary neurotrophic factor receptor
  K05058 LIFR, CD118; leukemia inhibitory factor receptor
Prolactin receptor family
  K05079 EPOR; erythropoietin receptor
  K05080 GHR; growth hormone receptor
  K05081 PRLR; prolactin receptor
  K05082 TPOR, MPL, CD110; thrombopoietin receptor
  K05061 CSF3R, CD114; granulocyte colony-stimulating factor receptor
  K05062 LEPR, CD295; leptin receptor
IL10/28 receptor family
  K05134 IL10RA, CD210A; interleukin 10 receptor alpha
  K05135 IL10RB, CD210B; interleukin 10 receptor beta
  K05136 IL20RA; interleukin 20 receptor alpha
  K05137 IL20RB; interleukin 20 receptor beta
  K05138 IL22RA1; interleukin 22 receptor alpha 1
  K05139 IL22RA2; interleukin 22 receptor alpha 2
  K05140 IFNLR1, IL28RA; interferon lambda receptor 1
IFN receptor family
  K05130 IFNAR1; interferon receptor 1
  K05131 IFNAR2; interferon receptor 2
  K05132 IFNGR1, CD119; interferon gamma receptor 1
  K05133 IFNGR2; interferon gamma receptor 2
IL1 receptor family
  K04386 IL1R1, CD121a; interleukin 1 receptor type I
  K04387 IL1R2, CD121b; interleukin 1 receptor type II
  K05171 IL1RL1, ST2; interleukin 1 receptor-like 1
  K05172 IL1RL2, IL1RRP2; interleukin 1 receptor-like 2
  K04723 IL1RAP; interleukin 1 receptor accessory protein
  K05170 IL1RAPL, IL1R8_9; interleukin 1 receptor accessory protein-like
  K05173 IL18R1, IL1RRP, CD218a; interleukin 18 receptor 1
  K05174 IL18RAP, ACPL, CD218b; interleukin 18 receptor accessory protein
  K05169 SIGIRR; single Ig IL-1R-related molecule
IL17 receptor family
  K05164 IL17RA, CD217; interleukin 17 receptor A
  K05165 IL17RB, IL17RH1; interleukin 17 receptor B
  K05166 IL17RC, IL17RL; interleukin 17 receptor C
  K05167 IL17RD, SEF; interleukin 17 receptor D
  K05168 IL17RE; interleukin 17 receptor E

[Chemokine receptors]
CC Chemokine
  K04176 CCR1, CD191; C-C chemokine receptor type 1
  K04177 CCR2, CD192; C-C chemokine receptor type 2
  K04178 CCR3, CD193; C-C chemokine receptor type 3
  K04179 CCR4, CD194; C-C chemokine receptor type 4
  K04180 CCR5, CD195; C-C chemokine receptor type 5
  K04181 CCR6, CD196; C-C chemokine receptor type 6
  K04182 CCR7, CD197; C-C chemokine receptor type 7
  K04183 CCR8, CDw198; C-C chemokine receptor type 8
  K04184 CCR9, CDw199; C-C chemokine receptor type 9
  K04185 CCR10; C-C chemokine receptor type 10
  K06574 ACKR1, DARC, CD234; atypical chemokine receptor 1
  K04187 ACKR2, CCBP2; atypical chemokine receptor 2
  K04186 ACKR4, CCRL1, CCR11; atypical chemokine receptor 4
  K08373 CCRL2; C-C chemokine receptor-like 2
  K08417 GPR75; G protein-coupled receptor 75
CXC Chemokine
  K04175 CXCR1, IL8RA, CD181; C-X-C chemokine receptor type 1
  K05050 CXCR2, IL8RB, CD182; C-X-C chemokine receptor type 2
  K04188 CXCR3, GPR9, CD183; C-X-C chemokine receptor type 3
  K04189 CXCR4, CD184; C-X-C chemokine receptor type 4
  K04190 CXCR5, BLR1, CD185; C-X-C chemokine receptor type 5
  K04191 CXCR6, CD186; C-X-C chemokine receptor type 6
  K04304 CXCR7, ACKR3, RDC1; C-X-C chemokine receptor type 7 (atypical chemokine receptor 3)
  K04276 CXCR8, GPR35; C-X-C chemokine receptor type 8
CX3C Chemokine
  K04192 CX3CR1; CX3C chemokine receptor 1
C Chemokine
  K04193 XCR1; XC chemokine receptor 1

[Tumor necrosis factor receptors]
TNF receptor superfamily
  K03158 TNFRSF1A, TNFR1, CD120a; tumor necrosis factor receptor superfamily member 1A
  K05141 TNFRSF1B, TNFR2, CD120b; tumor necrosis factor receptor superfamily member 1B
  K03159 TNFRSF3, LTBR; lymphotoxin beta receptor TNFR superfamily member 3
  K05142 TNFRSF4, OX40, CD134; tumor necrosis factor receptor superfamily member 4
  K03160 TNFRSF5, CD40; tumor necrosis factor receptor superfamily member 5
  K04390 TNFRSF6, FAS, CD95; tumor necrosis factor receptor superfamily member 6
  K05143 TNFRSF6B, DCR3; tumor necrosis factor receptor superfamily member 6B
  K05144 TNFRSF7, CD27; tumor necrosis factor receptor superfamily member 7
  K05145 TNFRSF8, CD30; tumor necrosis factor receptor superfamily member 8
  K05146 TNFRSF9, CD137; tumor necrosis factor receptor superfamily member 9
  K04722 TNFRSF10A_B, TRAILR1_2, DR4_5, CD261_2; tumor necrosis factor receptor superfamily member 10A/B
  K22701 TNFRSF10C, TRAILR3, DCR1, CD263; tumor necrosis factor receptor superfamily member 10C
  K22702 TNFRSF10D, TRAILR4, DCR2, CD264; tumor necrosis factor receptor superfamily member 10D
  K05147 TNFRSF11A, RANK, CD265; tumor necrosis factor receptor superfamily member 11A
  K05148 TNFRSF11B, OPG; tumor necrosis factor receptor superfamily member 11B
  K05149 TNFRSF12A, FN14, TWEAKR, CD266; tumor necrosis factor receptor superfamily member 12A
  K05150 TNFRSF13B, TACI, CD267; tumor necrosis factor receptor superfamily member 13B
  K05151 TNFRSF13C, BAFFR, CD268; tumor necrosis factor receptor superfamily member 13C
  K05152 TNFRSF14, HVEM, CD270; tumor necrosis factor receptor superfamily member 14
  K02583 NGFR, TNFRSF16, CD271; tumor necrosis factor receptor superfamily member 16
  K05153 TNFRSF17, BCMA, CD269; tumor necrosis factor receptor superfamily member 17
  K05154 TNFRSF18, GITR, CD357; tumor necrosis factor receptor superfamily member 18
  K05155 TNFRSF19, TROY; tumor necrosis factor receptor superfamily member 19
  K05156 RELT, TNFRSF19L; tumor necrosis factor receptor superfamily member 19-like
  K26541 RELL; RELT-like protein
  K05157 TNFRSF21, DR6, CD358; tumor necrosis factor receptor superfamily member 21
  K05158 TNFRSF22; tumor necrosis factor receptor superfamily member 22
  K05159 TNFRSF23; tumor necrosis factor receptor superfamily member 23
  K05160 TNFRSF25; tumor necrosis factor receptor superfamily member 25
  K05161 TNFRSF26; tumor necrosis factor receptor superfamily member 26
  K05162 EDAR; tumor necrosis factor receptor superfamily member EDAR
  K05163 EDA2R, TNFRSF27, XEDAR; tumor necrosis factor receptor superfamily member 27

This hierarchy is Cytokine Receptors.
KEGG BRITE hierarchy ko04050
